Mcl1: innate immunity interactions
Curated in InnateDB. Organism: Mus musculus.

- Tpt1 physically associates with Mcl1 (physical association). anti bait coimmunoprecipitation, T cell, spleen, PMID 15870695